Pathway figure: JAK-STAT signaling pathway
Paper: A novel treatment for psoriatic arthritis: Janus kinase inhibitors. Miao Chen, et al. Chin Med J (Engl). 2020 Apr 20;133(8):959-967. PMC7176449, Figure 1
Possible Homo sapiens genes, matched automatically to the figure's text: JAK1, JAK2, JAK3, TYK2, STAT1, STAT5A, STAT6, STAT2, STAT3, STAT4, STAT5B

Caption: JAK-STAT signaling pathway. The binding of cytokines to the receptors leads to the activation and phosphorylation of JAKs bound to the intracellular domains of these cytokine receptors. STAT molecules are subsequently recruited to form homodimers or heterodimers and phosphorylated by the activated JAKs. The phosphorylated STATs then translocate into the nucleus, where they bind to target DNA and regulate gene transcription. JAK-STAT: Janus kinase-signal transducer and activator of transcription.
